2-deoxy-D-ribose 1-phosphate degradation in Burkholderia lata (strain ATCC 17760 / DSM 23089 / LMG 22485 / NCIMB 9086 / R18194 / 383)

Class: Carbohydrate degradation

Sub-pathway: D-glyceraldehyde 3-phosphate and acetaldehyde from 2-deoxy-alpha-D-ribose 1-phosphate
Step 2 of 2: Deoxyribose-phosphate aldolase, gene deoC (Bcep18194_C6902), UniProt Q39NL8, EC 4.1.2.4
  2-deoxy-D-ribose 5-phosphate = D-glyceraldehyde 3-phosphate + acetaldehyde [RHEA:12821]
  Location: Cytoplasm
  Evidence for the pathway: by sequence model
